NPHS2: innate immunity interactions
Curated in InnateDB. Organism: Homo sapiens.

- NPHS1 interacts with NPHS2 (physical association). affinity chromatography technology, PMID 11733557; pull down, epithelial cell, embryonic kidney cell line, PMID 15634346